Pathway figure: Catabolic pathways regulating TG levels in cells
Paper: The Role of Metabolic Lipases in the Pathogenesis and Management of Liver Disease. Matteo Tardelli, et al. Hepatology. 2020 Sep;72(3):1117-1126. PMC7590081, F1
Candidate Homo sapiens genes, from OCR of the figure and alias matching: TG, PNPLA3, FAS

Caption: Catabolic pathways regulating TG levels in cells. ATGL, HSL, and MGL act on TGs in a series of subsequent enzymatic reactions, resulting in glycerol and FAs. CGI‐58 binds to perilipin, facilitating lipolysis as a known activator of ATGL, whereas GS02 inhibits its action. Intermediates of this catabolic pathway may also be recycled for phospholipids and TG synthesis. In fact, significant amounts of hydrolysis products are normally re‐esterified by enzymes such as MGAT and DGAT. Abbreviations: ATGL, adipose triglyceride lipase; CGI‐58, comparative gene identification‐58; DGAT, FA, fatty acid; diacylglycerol acyltransferase; GS02, G0/G1 switch gene 2; HSL, hormone‐sensitive lipase; MGAT, monoacylglycerol acyltransferase; MGL, monoacylglycerol lipase; TG, triglyceride.
